GJA8 (Homo sapiens): relations recorded in Comparative Toxicogenomics Database
Pathway Commons computed the links between genes from records about chemicals. Many just mean that two genes share a chemical or a treatment in the cited papers.

GJA8 is affected by (+)-catechin [PMID 24763279]; Arsenic [PMID 25304211]; Arsenic Trioxide [PMID 20458559]; CGP 52608 [PMID 28238834]; aflatoxin B1 [PMID 27153756]; benzo[a]pyrene [PMID 22316170, 27901495]; silicon dioxide [PMID 23806026]; tetracycline [PMID 28882639].
GJA8 is in a complex with RORA.